Docosenoyl-CoA (cpd16345) in ModelSEED biochemistry

formula C43H72N7O17P3S, charge -4, mass 1084.0; SMILES CCCCCCCC/C=C\CCCCCCCCCCCC(=O)SCCNC(=O)CCNC(=O)[C@H](O)C(C)(C)COP(=O)([O-])OP(=O)([O-])OC[C@H]1O[C@@H](n2cnc3c(N)ncnc32)[C@H](O)[C@@H]1OP(=O)([O-])[O-]; InChIKey OWGHRDKRIGXBJM-SPZFTOIUSA-J

Synonyms: (13Z)-Docosenoyl-CoA; (13Z)-docosenoyl-CoA; 13Z-docosenoyl-CoA(4-); 13Z-docosenoyl-coenzyme A(4-); 13cis-docosenoyl-CoA(4-); 3'-phosphonatoadenosine 5'-{3-[(3R)-4-({3-[(2-{[(13Z)-docosa-13-enoyl]sulfanyl}ethyl)amino]-3-oxopropyl}amino)-3-hydroxy-2,2-dimethyl-4-oxobutyl] diphosphate}; C22:1(n-9) -CoA(4-)

KEGG C16531; ChEBI 74068

Formed in:
- NADPH + H+ + (2E,13Z)-docosadienoyl-CoA => NADP + Docosenoyl-CoA (rxn50956)
Consumed in:
- H2O + Docosenoyl-CoA => CoA + H+ + Erucic acid (rxn11722, EC 3.1.2.-)
- H+ + Malonyl-CoA + Docosenoyl-CoA <=> CoA + CO2 + (15Z)-3-oxotetracosenoyl-CoA (rxn50514)
- Sphingoid + Docosenoyl-CoA <=> CoA + H+ + N-(13Z-docosenoyl)-sphing-4-enine (rxn55589)
- Sphinganine + Docosenoyl-CoA <=> CoA + H+ + N-(13Z-docosenoyl)-sphinganine (rxn55590)
- Phytosphingosine + Docosenoyl-CoA <=> CoA + H+ + N-(13Z-docosenoyl)-4R-hydroxysphinganine (rxn55591)